Sypl2 (MGI:MGI:1328311)
GO-CAM causal activity model. Organism: Mus musculus.

Annotated activities:
- Sypl2 acts causally upstream of or within T-tubule organization [genetic interaction: PMID 28706255]
- Sypl2 acts causally upstream of or within intracellular calcium ion homeostasis [mutant phenotype: PMID 14559251]
- Sypl2 acts causally upstream of or within heart development [genetic interaction: PMID 28706255]